Reaction: uridine(32) in tRNA (MNXM1089911) = pseudouridine(32) in tRNA (MNXM1089912)
Not balanced or not checked.

The same reaction in each source database:
- Rhea: uridine(32) in tRNA = pseudouridine(32) in tRNA

Names: tRNA pseudouridine(32) synthase
EC numbers: 5.4.99.28 (tRNA pseudouridine(32) synthase)
Source identifiers: Rhea 42544
MetaNetX MNXR168182
